Reaction: S-adenosyl-L-homocysteine (MNXM1102167) + pinostrobin (MNXM1372139) + H(+) (MNXM1) = S-adenosyl-L-methionine (MNXM1363767) + (S)-pinocembrin (MNXM174222)
Mass and charge balanced.

The same reaction in each source database:
- MetaCyc: S-adenosyl-L-methionine + (2S)-pinocembrin => (2S)-pinostrobin + S-adenosyl-L-homocysteine
- ModelSEED: S-Adenosyl-L-methionine + Pinocembrin = S-Adenosyl-homocysteine + H+ + Pinostrobin

Names: RXN-7689.c
EC numbers: 2.1.1
Source identifiers: MetaCyc RXN-7689, ModelSEED rxn24379
MetaNetX MNXR122000
